Ortholog: phenylalanine 3-monooxygenase
KEGG ortholog K03393
Symbol: pacX
EC: 1.14.16.7

Functional classification
  KEGG Orthology (KO) > Not Included in Pathway or Brite > Unclassified: metabolism > Enzymes with EC numbers
  Enzymes > 1. Oxidoreductases > 1.14  Acting on paired donors, with incorporation or reduction of molecular oxygen > 1.14.16  With reduced pteridine as one donor, and incorporation of one atom of oxygen into the other donor > 1.14.16.7  phenylalanine 3-monooxygenase

References
  Zhang W et al. Identification of phenylalanine 3-hydroxylase for meta-tyrosine biosynthesis. Biochemistry 50:5401-3 (2011) doi:10.1021/bi200733c
